Protective effects of curcumin in APPswe transfected SH-SY5Y cells
Protective effects of curcumin in APPswe transfected SH-SY5Y cells. Wenke Yin, et al. Neural Regen Res. 2012 Feb 25;7(6):405-412. PMC4350125, F8

A proposed mechanism for the cytoprotective effects of curcumin against amyloid-beta (Aβ)-induced oxidative stress, involving the upregulation of HO-1 expression via activation of the PI3K/Akt/Nrf2 signaling pathway and downregulation of HO-2 expression in APPswe transfected SH-SY5Y cells, as a model of Alzheimer's disease.PI3K: Phosphatidylinositol 3-kinase; Nrf2: nuclear factor- E2-related factor; LY294002: 2-(4-morpholinyl)-8-phenyl- 4H-1-benzopyran-4-one.
